Increased, ER binding to DNA (classical pathway) leads to Increase, Cell Proliferation (Epithelial Cells)
Key event relationship 1250, AOP-Wiki
Upstream event: Increased, ER binding to DNA (classical pathway)
Downstream event: Increase, Cell Proliferation (Epithelial Cells)

Part of:
- Estrogen receptor activation leading to breast cancer (AOP 200)